Pathway: oxidative phosphorylation
Organism: Apis mellifera ligustica (Common honeybee) (Italian honeybee)

Class: Energy metabolism

Member: Cytochrome c oxidase subunit 1, gene COI, UniProt P20374, EC 7.1.1.9
  4 Fe(II)-[cytochrome c] + O2 + 8 H(+)(in) => 4 Fe(III)-[cytochrome c] + 2 H2O + 4 H(+)(out) [RHEA:11436]
  Cofactors: heme, Cu cation
  Location: Mitochondrion inner membrane; Multi-pass membrane protein
  Function: Component of the cytochrome c oxidase, the last enzyme in the mitochondrial electron transport chain which drives oxidative phosphorylation. The respiratory chain contains 3 multisubunit complexes succinate dehydrogenase (complex II, CII), ubiquinol-cytochrome c oxidoreductase (cytochrome b-c1 complex, complex III, CIII) and cytochrome c oxidase (complex IV, CIV), that cooperate to transfer electrons derived from NADH and succinate to molecular oxygen, creating an electrochemical gradient over the inner membrane that drives transmembrane transport and the ATP synthase. Cytochrome c oxidase is the component of the respiratory chain that catalyzes the reduction of oxygen to water. Electrons originating from reduced cytochrome c in the intermembrane space (IMS) are transferred via the dinuclear copper A center (CU(A)) of subunit 2 and heme A of subunit 1 to the active site in subunit 1, a binuclear center (BNC) formed by heme A3 and copper B (CU(B)). The BNC reduces molecular oxygen to 2 water molecules using 4 electrons from cytochrome c in the IMS and 4 protons from the mitochondrial matrix.
  Evidence for the pathway: by similarity
